Reaction: H2O + N-[(R)-3-Hydroxybutyryl]-6-aminohexanyl-D-leucyl-L-valyl-L-aspartyl-D-leucyl-L-leucyl-N-acetylcysteamine thioester <-> N-Acetylcysteamine + N-[(R)-3-Hydroxybutyryl]-6-aminohexanyl-D-leucyl-L-valyl-L-aspartyl-D-leucyl-L-leucine (SABIO-RK)
MetaNetX Reaction: MNXR132362

Bacillus subtilis: Thiolester hydrolases (EC 3.1.2), srfAD (Q08788). Source: Characterization of the surfactin synthetase C-terminal thioesterase domain as a cyclic depsipeptide synthase (PMID 12416979).
  N-[(R)-3-Hydroxybutyryl]-6-aminohexanyl-D-leucyl-L-valyl-L-aspartyl-D-leucyl-L-leucyl-N-acetylcysteamine thioester + H2O => N-[(R)-3-Hydroxybutyryl]-6-aminohexanyl-D-leucyl-L-valyl-L-aspartyl-D-leucyl-L-leucine + N-Acetylcysteamine